MNXR151035: bacteriochlorophyll a:NADP+ oxidoreductase (geranylgeranyl-reducing)

Reaction: 3 H(+) + geranylgeranyl bacteriochlorophyllide a + 3 NADPH = 3 NADP(+) + bacteriochlorophyll a
Mass and charge balanced.
EC numbers: 1.3.1.111 (geranylgeranyl-bacteriochlorophyllide a reductase)

The same reaction in each source database:
- KEGG R11226 (bacteriochlorophyll a:NADP+ oxidoreductase (geranylgeranyl-reducing)): Bacteriochlorophyll a + 3 NADP+ <=> Geranylgeranyl bacteriochlorophyllide a + 3 NADPH + 3 H+
